Phosphatidylethanolamine biosynthesis in Saccharomyces cerevisiae (strain ATCC 204508 / S288c) (Baker's yeast)

Class: Phospholipid metabolism

Sub-pathway: phosphatidylethanolamine from CDP-diacylglycerol
Step 1 of 2: CDP-diacylglycerol--serine O-phosphatidyltransferase, gene CHO1 (YER026C), UniProt P08456, EC 2.7.8.8
  a CDP-1,2-diacyl-sn-glycerol + L-serine = a 1,2-diacyl-sn-glycero-3-phospho-L-serine + CMP + H(+) [RHEA:16913] PMID:6088519, PMID:6274497
  Cofactors: Mn(2+), Mg(2+)
  Location: Microsome membrane; Multi-pass membrane protein. Endoplasmic reticulum membrane; Multi-pass membrane protein. Mitochondrion outer membrane; Multi-pass membrane protein
  Evidence for the pathway: curator inference (PMID:6088519)
Step 2 of 2: Phosphatidylserine decarboxylase proenzyme 1, mitochondrial, gene PSD1 (YNL169C), UniProt P39006, EC 4.1.1.65
  a 1,2-diacyl-sn-glycero-3-phospho-L-serine + H(+) = a 1,2-diacyl-sn-glycero-3-phosphoethanolamine + CO2 [RHEA:20828] PMID:23124206, PMID:6427211, PMID:17976194, PMID:8407984
  Cofactors: pyruvate
  Location: [Phosphatidylserine decarboxylase 1 beta chain]: Mitochondrion inner membrane; Single-pass membrane protein; Intermembrane side. [Phosphatidylserine decarboxylase 1 alpha chain]: Mitochondrion inner membrane; Peripheral membrane protein; Intermembrane side. Lipid droplet. Endoplasmic reticulum membrane
  Evidence for the pathway: curator inference (PMID:8407984)
Step 2 of 2: Phosphatidylserine decarboxylase proenzyme 2, gene PSD2 (YGR170W), UniProt P53037, EC 4.1.1.65
  a 1,2-diacyl-sn-glycero-3-phospho-L-serine + H(+) = a 1,2-diacyl-sn-glycero-3-phosphoethanolamine + CO2 [RHEA:20828] PMID:7890739
  Cofactors: pyruvate, Ca(2+)
  Location: Golgi apparatus membrane; Peripheral membrane protein; Cytoplasmic side. Endosome membrane; Peripheral membrane protein; Cytoplasmic side
  Evidence for the pathway: curator inference (PMID:7890739)

Sub-pathway: phosphatidylethanolamine from ethanolamine
Step 1 of 3: Ethanolamine kinase, gene EKI1 (YDR147W), UniProt Q03764, EC 2.7.1.82
  ethanolamine + ATP => phosphoethanolamine + ADP + H(+) [RHEA:13069] PMID:10329685
  choline + ATP => phosphocholine + ADP + H(+) [RHEA:12837] PMID:10329685
  Location: Cytoplasm
  Function: Catalyzes the committed step of phosphatidylethanolamine synthesis via the CDP-ethanolamine branch of the Kennedy pathway. Also exhibits choline kinase activity, thus contributing to phosphatidylcholine synthesis via the CDP-choline pathway, but its preferred substrate is ethanolamine.
Step 2 of 3: Ethanolamine-phosphate cytidylyltransferase, gene ECT1 (YGR007W), UniProt P33412, EC 2.7.7.14
  phosphoethanolamine + CTP + H(+) = CDP-ethanolamine + diphosphate [RHEA:24592] PMID:8982874
  Location: Cytoplasm. Nucleus
  Function: Ethanolamine-phosphate cytidylyltransferase which catalyzes the second step of phosphatidylethanolamine biosynthesis. Involved in the maintenance of plasma membrane and required for proper sporulation.
Step 3 of 3: Choline/ethanolaminephosphotransferase 1, gene EPT1 (YHR123W), UniProt P22140, EC 2.7.8.1, 2.7.8.2
  CDP-ethanolamine + a 1,2-diacyl-sn-glycerol = a 1,2-diacyl-sn-glycero-3-phosphoethanolamine + CMP + H(+) [RHEA:32943] PMID:15225629, PMID:1847919
  CDP-choline + a 1,2-diacyl-sn-glycerol = a 1,2-diacyl-sn-glycero-3-phosphocholine + CMP + H(+) [RHEA:32939] PMID:15225629, PMID:1847919
  CDP-N-methylethanolamine + a 1,2-diacyl-sn-glycerol => a 1,2-diacyl-sn-glycero-3-phospho-N-methylethanolamine + CMP + H(+) [RHEA:33771] PMID:1847919
  CDP-N,N-dimethylethanolamine + a 1,2-diacyl-sn-glycerol => a 1,2-diacyl-sn-glycero-3-phospho-N,N-dimethylethanolamine + CMP + H(+) [RHEA:33775] PMID:1847919
  1,2-di-(9Z-octadecenoyl)-glycerol + CDP-choline => 1,2-di-(9Z-octadecenoyl)-sn-glycero-3-phosphocholine + CMP + H(+) [RHEA:44288] PMID:1847919
  1,2-di-(9Z-octadecenoyl)-glycerol + CDP-ethanolamine => 1,2-di-(9Z-octadecenoyl)-sn-glycero-3-phosphoethanolamine + CMP + H(+) [RHEA:44292] PMID:1847919
  Cofactors: Mg(2+)
  Regulation: Requires a divalent cation activator, and is inhibited by CMP. Activated by phospholipids, especially phosphatidylcholine.
  Location: Golgi apparatus membrane; Multi-pass membrane protein
